Reaction: 3-Chloro-cis,cis-muconate <-> CO2 + HCl + Protoanemonin (SABIO-RK)

Pseudomonas putida: muconate cycloisomerase (EC 5.5.1.1).
  - 3-Chloro-cis,cis-muconate => HCl + Protoanemonin + CO2; recombinant; pH 7.5, 25 °C; kcat 1.067 ± 0.5 s^-1, concentration(3-Chloro-cis,cis-muconate) 2.5e-06 to 0.000175 M, kcat/Km(3-Chloro-cis,cis-muconate) 3333 M^-1 s^-1, Km(3-Chloro-cis,cis-muconate) 0.00032 ± 0.0002 M
Pseudomonas reinekei: muconate cycloisomerase (EC 5.5.1.1), BVK86_00530 (Q4KPK2). Source: New bacterial pathway for 4- and 5-chlorosalicylate degradation via 4-chlorocatechol and maleylacetate in Pseudomonas sp. strain MT1 (PMID 14617643).
  - 3-Chloro-cis,cis-muconate => HCl + Protoanemonin + CO2; rate law Michaelis-Menten; pH 7.5, 25 °C; Km(3-Chloro-cis,cis-muconate) 0.00041 ± 7.5e-05 M, kcat 120 ± 8.667 s^-1, concentration(3-Chloro-cis,cis-muconate) 7.5e-05 to 0.0015 M, kcat/Km(3-Chloro-cis,cis-muconate) 2.933e+05 M^-1 s^-1, specific enz. activity 8.333e-08 katal l^-1